Organism: Streptococcus agalactiae serotype V (strain ATCC BAA-611 / 2603 V/R)

Sub-pathway: 7,8-dihydroneopterin triphosphate from GTP
Step 1 of 1: GTP cyclohydrolase 1, gene folE (SAG1116), UniProt Q8DZI5, EC 3.5.4.16
  GTP + H2O = 7,8-dihydroneopterin 3'-triphosphate + formate + H(+) [RHEA:17473]
  Evidence for the pathway: by sequence model

Pathway: 7,8-dihydroneopterin triphosphate biosynthesis (cofactor biosynthesis) in Streptococcus agalactiae serotype V (strain ATCC BAA-611 / 2603 V/R).
